Relations of Homo sapiens GTF2F2 in Comparative Toxicogenomics Database, through Pathway Commons
Pathway Commons computed the links between genes from records about chemicals. Many just mean that two genes share a chemical or a treatment in the cited papers.

GTF2F2 has its state changed by AQP7 [PMID 11972053, 32406909]; AQP9 [PMID 11972053, 19341753, 32406909]; AS3MT [PMID 28537708, 32406909]; CTSL [PMID 23968587, 32406909]; GSTO1 [PMID 16930657, 32406909]; PNP [PMID 12928150, 19248796, 32406909]; SLCO1B1 [PMID 16479312, 32406909].
GTF2F2 is affected by Arsenic [PMID 25304211]; CGP 52608 [PMID 28238834]; Lactic Acid [PMID 30851411]; N(alpha)-methyl-L-tryptophan [PMID 31054353]; all-trans-retinoic acid [PMID 33167477]; arsenite(3-) [PMID 32406909]; atrazine [PMID 22378314]; bisphenol F [PMID 31601247]; caffeine [PMID 35688186]; cyclosporin A [PMID 20106945, 27989131]; dicrotophos [PMID 28302478]; disodium selenite [PMID 18175754]; diuron [PMID 35967413]; doxorubicin [PMID 29803840]; fulvestrant [PMID 31601247]; ivermectin [PMID 32959892]; phenobarbital [PMID 19159669]; temozolomide [PMID 31758290]; vorinostat [PMID 27188386].
GTF2F2 is in a complex with G3BP1; RORA.